Text mining of the figure suggests these Homo sapiens genes: DUSP3, GNG12, APOE, GSTO1, IGHG1, NCSTN, TPD52L2, PSMC2, FKBP4, COL6A1, PFDN2, S100A6, PML, COL6A2, ARHGAP1, SNCG, CD44, LDHA, COL6A3, PGM1, TNF, CYB5R3, STX1A, PDHX, FBN1, PCBP1, PRDX2, CLU, BAX, ACOX1, HEPACAM, FN1, CA1, TUBB4A, TUBB2B, TUBB6, CCT7, PRDX6, F13A1, GFAP, RAB5B, PRKAR2B, HEBP1, ELAVL1, PPP2R2A, ATP2A2, TLN2, PTGES3
Text mining of the figure suggests these Mus musculus genes: Dusp3, Gng12, Apoe, Gsto1, Ighg1, Ncstn, Tpd52l2, Psmc2, Fkbp4, Col6a1, Pfdn2, S100a6, Pml, Col6a2, Arhgap1, Sncg, Cd44, Ldha, Col6a3, Pgm1, Tnf, Cyb5r3, Stx1a, Pdhx, Fbn1, Pcbp1, Prdx2, Clu, Bax, Acox1, Hepacam, Fn1, Tubb4a, Tubb2b, Tubb6, Cct7, Prdx6, F13a1, Gfap, Rab5b, Prkar2b, Hebp1, Elavl1, Ppp2r2a, Atp2a2, Tln2, Ptges3

Caption: Hypothetical molecular mechanisms in cerebral cortical vessels of CAA patients. Based on the results in the present study, we illustrate the features of pathological molecular mechanisms that occur in cerebral cortical vessels of CAA patients. Red, proteins showing either significant upregulation in ADNC +/CAA +/H donors or significant positive correlations with Aβ or COL6A2. Blue, proteins showing either significant downregulation in ADNC +/CAA +/H donors or significant negative correlations with Aβ or COL6A2. Gray, proteins which were not quantified in the present study. The proteins whose significant change in protein expression in CAA capillary was clarified for the first time in the present study were surrounded with solid line. The proteins whose change in protein expression in CAA capillary or CAA model has been already reported were surrounded with broken line. The mutual relationship of individual molecules was based on our literature search. The present study revealed that a variety of molecules in the fibrosis pathway including ECM, adhesion and TGF-β signal proteins were activated. Furthermore, the activation of oxidative stress-related molecules and the inactivation of AKT signalling molecules are also shown, and these would have activated the apoptosis pathway including caspase signal. The activation of fibrosis and apoptosis leads to the suppression of the Aβ clearance and the destruction of cerebral vessels. Based on literature search, HSP90A, CD44, and CA1 are considered as therapeutic targets of taxifolin, verbascoside, and acetazolamide, respectively. The upregulation of these three proteins in CAA capillaries were clarified for the first time in the present study. The molecular mechanisms illustrated here would be useful for better understanding of the CAA pathology and for promoting the discovery and development of drugs and biomarkers for CAA
Paper: Proteomics-based investigation of cerebrovascular molecular mechanisms in cerebral amyloid angiopathy by the FFPE-LMD-PCT-SWATH method. Takumi Handa, et al. Fluids Barriers CNS. 2022;19:56. PMC9250250, F5
Pathway figure: Proteomics-based investigation of cerebrovascular molecular mechanisms in cerebral amyloid angiopathy by the FFPE-LMD-PCT-SWATH method
